Ortholog: MFS transporter, DHA1 family, multidrug resistance protein
KEGG ortholog K08158
Symbol: MDR1, FLR1, CAF5

Functional classification:
* KEGG Orthology (KO) > Brite Hierarchies > Protein families: signaling and cellular processes > Transporters
* Transporters > Major facilitator superfamily (MFS) > Drug transporters > Drug:H+ antiporter-1 (12 spanner) (DHA1) family

Genes in model organisms:
* Saccharomyces cerevisiae (budding yeast): FLR1
* Schizosaccharomyces pombe (fission yeast): caf5, mfs1

Cross-references:
* COG: COG2814
* TC: 2.A.1.2.6 2.A.1.2.17 2.A.1.2.35

References:
* Mandal A et al. A key structural domain of the Candida albicans Mdr1 protein. Biochem J 445:313-22 (2012) doi:10.1042/BJ20120190
* Alarco AM et al. AP1-mediated multidrug resistance in Saccharomyces cerevisiae requires FLR1 encoding a transporter of the major facilitator superfamily. J Biol Chem 272:19304-13 (1997) PMID:9235926
